eIF3 complex (EIF3S6, EIF3S5, EIF3S4, EIF3S3, EIF3S6IP, EIF3S2, EIF3S9, EIF3S12,  EIF3S10, EIF3S8,  EIF3S1, EIF3S7, PCID1)

Organism: Homo sapiens

Subunits:
Eukaryotic translation initiation factor 3 subunit A (EIF3A, UniProt Q14152). Component of the eukaryotic translation initiation factor 3 (eIF-3) complex, which is required for several steps in the initiation of protein synthesis. The eIF-3 complex associates with the 40S ribosome and facilitates the recruitment of eIF-1, eIF-1A, eIF-2:GTP:methionyl-tRNAi and eIF-5 to form the 43S preinitiation complex (43S PIC). The eIF-3 complex stimulates mRNA recruitment to the 43S PIC and scanning of the mRNA for AUG recognition. The eIF-3 complex is also required for disassembly and recycling of post-termination ribosomal complexes and subsequently prevents premature joining of the 40S and 60S ribosomal subunits prior to initiation.
Eukaryotic translation initiation factor 3 subunit B (EIF3B, UniProt P55884). Component of the eukaryotic translation initiation factor 3 (eIF-3) complex, which is required for several steps in the initiation of protein synthesis. The eIF-3 complex associates with the 40S ribosome and facilitates the recruitment of eIF-1, eIF-1A, eIF-2:GTP:methionyl-tRNAi and eIF-5 to form the 43S pre-initiation complex (43S PIC). The eIF-3 complex stimulates mRNA recruitment to the 43S PIC and scanning of the mRNA for AUG recognition. The eIF-3 complex is also required for disassembly and recycling of post-termination ribosomal complexes and subsequently prevents premature joining of the 40S and 60S ribosomal subunits prior to initiation.
Eukaryotic translation initiation factor 3 subunit C (EIF3C, UniProt Q99613). Component of the eukaryotic translation initiation factor 3 (eIF-3) complex, which is required for several steps in the initiation of protein synthesis. The eIF-3 complex associates with the 40S ribosome and facilitates the recruitment of eIF-1, eIF-1A, eIF-2:GTP:methionyl-tRNAi and eIF-5 to form the 43S preinitiation complex (43S PIC). The eIF-3 complex stimulates mRNA recruitment to the 43S PIC and scanning of the mRNA for AUG recognition. The eIF-3 complex is also required for disassembly and recycling of post-termination ribosomal complexes and subsequently prevents premature joining of the 40S and 60S ribosomal subunits prior to initiation.
Eukaryotic translation initiation factor 3 subunit D (EIF3D, UniProt O15371). Component of the eukaryotic translation initiation factor 3 (eIF-3) complex, which is required for several steps in the initiation of protein synthesis. The eIF-3 complex associates with the 40S ribosome and facilitates the recruitment of eIF-1, eIF-1A, eIF-2:GTP:methionyl-tRNAi and eIF-5 to form the 43S preinitiation complex (43S PIC). The eIF-3 complex stimulates mRNA recruitment to the 43S PIC and scanning of the mRNA for AUG recognition. The eIF-3 complex is also required for disassembly and recycling of post-termination ribosomal complexes and subsequently prevents premature joining of the 40S and 60S ribosomal subunits prior to initiation.
Eukaryotic translation initiation factor 3 subunit E (EIF3E, UniProt P60228). Component of the eukaryotic translation initiation factor 3 (eIF-3) complex, which is required for several steps in the initiation of protein synthesis. The eIF-3 complex associates with the 40S ribosome and facilitates the recruitment of eIF-1, eIF-1A, eIF-2:GTP:methionyl-tRNAi and eIF-5 to form the 43S preinitiation complex (43S PIC). The eIF-3 complex stimulates mRNA recruitment to the 43S PIC and scanning of the mRNA for AUG recognition. The eIF-3 complex is also required for disassembly and recycling of post-termination ribosomal complexes and subsequently prevents premature joining of the 40S and 60S ribosomal subunits prior to initiation. Required for nonsense-mediated mRNA decay (NMD); may act in conjunction with UPF2 to divert mRNAs from translation to the NMD pathway. May interact with MCM7 and EPAS1 and regulate the proteasome-mediated degradation of these proteins.
Eukaryotic translation initiation factor 3 subunit L (EIF3L, UniProt Q9Y262). Component of the eukaryotic translation initiation factor 3 (eIF-3) complex, which is required for several steps in the initiation of protein synthesis. The eIF-3 complex associates with the 40S ribosome and facilitates the recruitment of eIF-1, eIF-1A, eIF-2:GTP:methionyl-tRNAi and eIF-5 to form the 43S preinitiation complex (43S PIC). The eIF-3 complex stimulates mRNA recruitment to the 43S PIC and scanning of the mRNA for AUG recognition. The eIF-3 complex is also required for disassembly and recycling of post-termination ribosomal complexes and subsequently prevents premature joining of the 40S and 60S ribosomal subunits prior to initiation.
Eukaryotic translation initiation factor 3 subunit F (EIF3F, UniProt O00303), EC 3.4.19.12. Component of the eukaryotic translation initiation factor 3 (eIF-3) complex, which is required for several steps in the initiation of protein synthesis. The eIF-3 complex associates with the 40S ribosome and facilitates the recruitment of eIF-1, eIF-1A, eIF-2:GTP:methionyl-tRNAi and eIF-5 to form the 43S preinitiation complex (43S PIC). The eIF-3 complex stimulates mRNA recruitment to the 43S PIC and scanning of the mRNA for AUG recognition. The eIF-3 complex is also required for disassembly and recycling of post-termination ribosomal complexes and subsequently prevents premature joining of the 40S and 60S ribosomal subunits prior to initiation.
Eukaryotic translation initiation factor 3 subunit G (EIF3G, UniProt O75821). Component of the eukaryotic translation initiation factor 3 (eIF-3) complex, which is required for several steps in the initiation of protein synthesis. The eIF-3 complex associates with the 40S ribosome and facilitates the recruitment of eIF-1, eIF-1A, eIF-2:GTP:methionyl-tRNAi and eIF-5 to form the 43S preinitiation complex (43S PIC). The eIF-3 complex stimulates mRNA recruitment to the 43S PIC and scanning of the mRNA for AUG recognition. The eIF-3 complex is also required for disassembly and recycling of post-termination ribosomal complexes and subsequently prevents premature joining of the 40S and 60S ribosomal subunits prior to initiation. This subunit can bind 18S rRNA.
Eukaryotic translation initiation factor 3 subunit H (EIF3H, UniProt O15372). Component of the eukaryotic translation initiation factor 3 (eIF-3) complex, which is required for several steps in the initiation of protein synthesis. The eIF-3 complex associates with the 40S ribosome and facilitates the recruitment of eIF-1, eIF-1A, eIF-2:GTP:methionyl-tRNAi and eIF-5 to form the 43S preinitiation complex (43S PIC). The eIF-3 complex stimulates mRNA recruitment to the 43S PIC and scanning of the mRNA for AUG recognition. The eIF-3 complex is also required for disassembly and recycling of post-termination ribosomal complexes and subsequently prevents premature joining of the 40S and 60S ribosomal subunits prior to initiation.
Eukaryotic translation initiation factor 3 subunit I (EIF3I, UniProt Q13347). Component of the eukaryotic translation initiation factor 3 (eIF-3) complex, which is required for several steps in the initiation of protein synthesis. The eIF-3 complex associates with the 40S ribosome and facilitates the recruitment of eIF-1, eIF-1A, eIF-2:GTP:methionyl-tRNAi and eIF-5 to form the 43S preinitiation complex (43S PIC). The eIF-3 complex stimulates mRNA recruitment to the 43S PIC and scanning of the mRNA for AUG recognition. The eIF-3 complex is also required for disassembly and recycling of post-termination ribosomal complexes and subsequently prevents premature joining of the 40S and 60S ribosomal subunits prior to initiation.
Eukaryotic translation initiation factor 3 subunit J (EIF3J, UniProt O75822). Component of the eukaryotic translation initiation factor 3 (eIF-3) complex, which is required for several steps in the initiation of protein synthesis. The eIF-3 complex associates with the 40S ribosome and facilitates the recruitment of eIF-1, eIF-1A, eIF-2:GTP:methionyl-tRNAi and eIF-5 to form the 43S preinitiation complex (43S PIC). The eIF-3 complex stimulates mRNA recruitment to the 43S PIC and scanning of the mRNA for AUG recognition. The eIF-3 complex is also required for disassembly and recycling of post-termination ribosomal complexes and subsequently prevents premature joining of the 40S and 60S ribosomal subunits prior to initiation. This subunit binds directly within the mRNA entry channel of the 40S ribosome to the aminoacyl (A) site. It may regulate the interaction between the 43S PIC and mRNA.
Eukaryotic translation initiation factor 3 subunit K (EIF3K, UniProt Q9UBQ5). Component of the eukaryotic translation initiation factor 3 (eIF-3) complex, which is required for several steps in the initiation of protein synthesis. The eIF-3 complex associates with the 40S ribosome and facilitates the recruitment of eIF-1, eIF-1A, eIF-2:GTP:methionyl-tRNAi and eIF-5 to form the 43S preinitiation complex (43S PIC). The eIF-3 complex stimulates mRNA recruitment to the 43S PIC and scanning of the mRNA for AUG recognition. The eIF-3 complex is also required for disassembly and recycling of post-termination ribosomal complexes and subsequently prevents premature joining of the 40S and 60S ribosomal subunits prior to initiation.
Eukaryotic translation initiation factor 3 subunit M (EIF3M, UniProt Q7L2H7). Component of the eukaryotic translation initiation factor 3 (eIF-3) complex, which is required for several steps in the initiation of protein synthesis. The eIF-3 complex associates with the 40S ribosome and facilitates the recruitment of eIF-1, eIF-1A, eIF-2:GTP:methionyl-tRNAi and eIF-5 to form the 43S preinitiation complex (43S PIC). The eIF-3 complex stimulates mRNA recruitment to the 43S PIC and scanning of the mRNA for AUG recognition. The eIF-3 complex is also required for disassembly and recycling of post-termination ribosomal complexes and subsequently prevents premature joining of the 40S and 60S ribosomal subunits prior to initiation. May favor virus entry in case of infection with herpes simplex virus 1 (HSV1) or herpes simplex virus 2 (HSV2).